Pathway figure: Coordinated Transcriptional Increases in Cell Wall Synthesis Genes in Neisseria gonorrhoeae Lacking the Lytic Transglycosylase, ltgA
Paper: Coordinated Transcriptional Increases in Cell Wall Synthesis Genes in Neisseria gonorrhoeae Lacking the Lytic Transglycosylase, ltgA. Candra O. Broadie, et al. Curr Microbiol. 2025 May 6;82(6). PMC12055626, F2

Caption: Biosynthetic pathway for production of UDP-GlcNAc
